MNXR170696: isoflavone 7-O-glucosyltransferase

Reaction: UDP + H(+) + a 7-hydroxyisoflavone 7-O-beta-D-glucoside = UDP-alpha-D-glucose + a 7-hydroxyisoflavone
Mass and charge balanced.
Compounds:
- UDP (MNXM1102128; chebi:58223), C9H11N2O12P2, charge -3, SMILES O=C1C=CN([C@@H]2O[C@H](COP(=O)([O-])OP(=O)([O-])[O-])[C@@H](O)[C@H]2O)C(=O)N1
- H(+) (MNXM1; mnx:PROTON), H, charge 1, SMILES [H+]
- a 7-hydroxyisoflavone 7-O-beta-D-glucoside (MNXM527492; chebi:140301), C21H11O8*9, charge 0, SMILES [*]C1=C(C2=C([*])C([*])=C([*])C([*])=C2[*])C(=O)C2=C([*])C([*])=C(O[C@@H]3O[C@H](CO)[C@@H](O)[C@H](O)[C@H]3O)C([*])=C2O1
- UDP-alpha-D-glucose (MNXM1364019; chebi:58885), C15H22N2O17P2, charge -2, SMILES O=C1C=CN([C@@H]2O[C@H](COP(=O)([O-])OP(=O)([O-])O[C@H]3O[C@H](CO)[C@@H](O)[C@H](O)[C@H]3O)[C@@H](O)[C@H]2O)C(=O)N1
- a 7-hydroxyisoflavone (MNXM39119; chebi:55465), C15HO3*9, charge 0, SMILES [*]C1=C(C2=C([*])C([*])=C([*])C([*])=C2[*])C(=O)C2=C([*])C([*])=C(O)C([*])=C2O1
EC numbers: 2.4.1.170 (isoflavone 7-O-glucosyltransferase)

The same reaction in each source database:
- Rhea 56344: a 7-hydroxyisoflavone + UDP-alpha-D-glucose = a 7-hydroxyisoflavone 7-O-beta-D-glucoside + UDP + H(+)
